JUNB (JunB proto-oncogene, AP-1 transcription factor subunit)
Homo sapiens, CollecTRI

Content: signed transcription factor to target gene interactions collected from curated and text-mined resources

Activated targets (39):
- ERN1 (endoplasmic reticulum to nucleus signaling 1): ExTRI, NTNU curated; PMID 24853417
- IL31 (interleukin 31): CytReg; PMID 25595785
- S100A2 (S100 calcium binding protein A2): ExTRI, NTNU curated; PMID 22747445
- PTGS2 (prostaglandin-endoperoxide synthase 2): DoRothEA-A, HTRI, TRRUST; PMID 9620167
- PRL (prolactin): GEREDB; PMID 7796933
- TNFRSF8 (TNF receptor superfamily member 8): ExTRI, NTNU curated; PMID 12875982, 15920551, 17965727
- ZFP36 (ZFP36 zinc finger CCCH-type): GEREDB; PMID 7682301
- IL27 (interleukin 27): CytReg; PMID 21482740
- VEGFA (vascular endothelial growth factor A): ExTRI, NTNU curated; PMID 17341624
- MMP1 (matrix metallopeptidase 1): ExTRI, GEREDB; PMID 9178763
- CD82 (CD82 molecule): ExTRI, TRRUST; PMID 15580298, 21454613
- GATA3 (GATA binding protein 3): GEREDB; PMID 17562814
- NOX1 (NADPH oxidase 1): ExTRI, GEREDB, NTNU curated; PMID 18638447
- NQO1 (NAD(P)H quinone dehydrogenase 1): ExTRI, GEREDB, NTNU curated, TRRUST; PMID 11035254
- NOS3 (nitric oxide synthase 3): ExTRI, GEREDB; PMID 20371606
- PES1 (pescadillo ribosomal biogenesis factor 1): ExTRI, NTNU curated; PMID 22860098
- CDKN2A (cyclin dependent kinase inhibitor 2A): DoRothEA-A, ExTRI, GEREDB, HTRI, NTNU curated, TRRUST; PMID 10856241, 16966326, 17370299, 19340300
- VGF (VGF nerve growth factor inducible): ExTRI, NTNU curated; PMID 9297634
- MMP2 (matrix metallopeptidase 2): ExTRI, HTRI, NTNU curated; PMID 16699069, 19289495, 19944019
- RUNX2 (RUNX family transcription factor 2): GEREDB; PMID 12370805
- FOXP3 (forkhead box P3): ExTRI, NTNU curated; PMID 21371435
- CCL2 (C-C motif chemokine ligand 2): CytReg; PMID 14752027
- HMOX1 (heme oxygenase 1): ExTRI, NTNU curated; PMID 17204476, 20833713
- IL4 (interleukin 4): CytReg, ExTRI, SIGNOR, TRRUST; PMID 18424718, 19881507, 21454593, 21799768, 25861992, 9889198
- MYL2 (myosin light chain 2): GEREDB; PMID 11269656
- IL5 (interleukin 5): CytReg; PMID 11509003, 25861992
- MMP13 (matrix metallopeptidase 13): ExTRI, NTNU curated; PMID 15084595
- IL11 (interleukin 11): CytReg; PMID 12929935
- TNF (tumor necrosis factor): CytReg, ExTRI; PMID 20221401, 21841823, 9030359
- IVL (involucrin): ExTRI, GEREDB, NTNU curated, TRRUST; PMID 15790882, 17882273, 21966511, 7759510
- GZMB (granzyme B): ExTRI, NTNU curated; PMID 21326808
- IL2 (interleukin 2): CytReg, ExTRI, GEREDB; PMID 11385624, 11685114, 1737937, 18424718, 18769450, 21371435, 7989759
- ROCK1 (Rho associated coiled-coil containing protein kinase 1): ExTRI, NTNU curated; PMID 23308222
- CDKN1A (cyclin dependent kinase inhibitor 1A): ExTRI, NTNU curated, TRRUST; PMID 10506225
- CCNA2 (cyclin A2): ExTRI, NTNU curated; PMID 12121977
- EGFR (epidermal growth factor receptor): ExTRI, TRRUST; PMID 10803405, 23455325
- COL1A2 (collagen type I alpha 2 chain): ExTRI, GEREDB; PMID 19561194, 7876214
- IL10 (interleukin 10): CytReg, ExTRI; PMID 15699140, 28100679
- FOS (Fos proto-oncogene, AP-1 transcription factor subunit): ExTRI, GEREDB; PMID 11698415, 1380150, 2116003, 8934539, 9813041

Repressed targets (11):
- APOC3 (apolipoprotein C3): GEREDB; PMID 9760243
- CCND1 (cyclin D1): ExTRI, NTNU curated; PMID 10790372, 11402335, 15706412, 20200942
- NOS2 (nitric oxide synthase 2): ExTRI, GEREDB; PMID 18716665, 21190961
- IL6 (interleukin 6): CytReg, ExTRI; PMID 10497240, 11337499, 12070012, 19918056, 20221401, 7836389, 8537375
- LORICRIN (loricrin cornified envelope precursor protein): ExTRI, GEREDB, TRRUST; PMID 12200429
- IL13 (interleukin 13): CytReg, GEREDB; PMID 12956740, 25861992
- APOM (apolipoprotein M): ExTRI, NTNU curated, TRRUST; PMID 21454713
- MMP9 (matrix metallopeptidase 9): ExTRI, GEREDB, NTNU curated; PMID 18976709, 20816750
- ALB (albumin): GEREDB; PMID 1417179
- JUN (Jun proto-oncogene, AP-1 transcription factor subunit): ExTRI, NTNU curated; PMID 1373300
- PLAU (plasminogen activator, urokinase): ExTRI, NTNU curated; PMID 15558021

Targets with no sign in the literature, counted as activated by default (59):
- JUND (JunD proto-oncogene, AP-1 transcription factor subunit): ExTRI; PMID 8922393
- EGF (epidermal growth factor): ExTRI; PMID 17430890, 8314805
- MYL9 (myosin light chain 9): ExTRI, NTNU curated; PMID 20551518
- ETS2 (ETS proto-oncogene 2, transcription factor): ExTRI; PMID 8943340
- MMP3 (matrix metallopeptidase 3): ExTRI, NTNU curated; PMID 23608488
- KAT2B (lysine acetyltransferase 2B): ExTRI; PMID 17882273
- LARGE1 (LARGE xylosyl- and glucuronyltransferase 1): ExTRI; PMID 15699140
- NPM1 (nucleophosmin 1): ExTRI; PMID 21326808
- CYP19A1 (cytochrome P450 family 19 subfamily A member 1): ExTRI; PMID 21393445
- MAP2K1 (mitogen-activated protein kinase kinase 1): ExTRI; PMID 15558021, 15666830
- IGF2 (insulin like growth factor 2): ExTRI; PMID 16940178
- CCR4 (C-C motif chemokine receptor 4): ExTRI; PMID 18071306
- CLU (clusterin): DoRothEA-A, ExTRI, HTRI, NTNU curated, TRRUST; PMID 10406964
- HPGDS (hematopoietic prostaglandin D synthase): ExTRI; PMID 8617242
- GSTK1 (glutathione S-transferase kappa 1): ExTRI; PMID 8617242
- NF1 (neurofibromin 1): ExTRI; PMID 8938978
- IL3 (interleukin 3): CytReg, TRRUST; PMID 8228815, 8704203
- UBC (ubiquitin C): ExTRI; PMID 12907453
- SLC8A1 (solute carrier family 8 member A1): ExTRI, NTNU curated; PMID 19945464
- ADCYAP1 (adenylate cyclase activating polypeptide 1): ExTRI; PMID 19342443
- PENK (proenkephalin): ExTRI; PMID 1719551
- JUNB (JunB proto-oncogene, AP-1 transcription factor subunit): ExTRI, NTNU curated; PMID 21088499
- SFTPD (surfactant protein D): TRRUST; PMID 10915785
- PDLIM7 (PDZ and LIM domain 7): ExTRI; PMID 17477349
- SMAD4 (SMAD family member 4): TRRUST; PMID 11854297
- PTH (parathyroid hormone): ExTRI; PMID 9192514
- DCN (decorin): ExTRI, NTNU curated; PMID 8798756
- SRC (SRC proto-oncogene, non-receptor tyrosine kinase): ExTRI; PMID 1630451
- MTR (5-methyltetrahydrofolate-homocysteine methyltransferase): ExTRI; PMID 12875982
- GHRHR (growth hormone releasing hormone receptor): ExTRI; PMID 17370299
- BGLAP (bone gamma-carboxyglutamate protein): ExTRI, NTNU curated; PMID 17308994
- IL12B (interleukin 12B): CytReg, GEREDB; PMID 20221401
- IL9 (interleukin 9): ExTRI; PMID 7775604
- CYP11B2 (cytochrome P450 family 11 subfamily B member 2): ExTRI; PMID 15666830, 16461926
- MAPK8 (mitogen-activated protein kinase 8): ExTRI; PMID 9889198
- INS (insulin): ExTRI; PMID 18716665, 9062890
- KRT18 (keratin 18): ExTRI; PMID 7526151
- GH1 (growth hormone 1): ExTRI; PMID 9813041
- NPPA (natriuretic peptide A): ExTRI; PMID 8603581
- CSF2 (colony stimulating factor 2): ExTRI; PMID 1373742
- POSTN (periostin): ExTRI; PMID 8065334
- CCL5 (C-C motif chemokine ligand 5): ExTRI, NTNU curated; PMID 19828633
- GJA1 (gap junction protein alpha 1): ExTRI; PMID 15618352
- CKM (creatine kinase, M-type): ExTRI; PMID 1313772
- SMURF1 (SMAD specific E3 ubiquitin protein ligase 1): ExTRI; PMID 20200942
- TBX3 (T-box transcription factor 3): ExTRI; PMID 24025717
- IFNA1 (interferon alpha 1): ExTRI; PMID 21841823
- CSF3 (colony stimulating factor 3): ExTRI; PMID 1373742
- PRKACA (protein kinase cAMP-activated catalytic subunit alpha): ExTRI; PMID 9366390
- SERPINE1 (serpin family E member 1): ExTRI, NTNU curated; PMID 20351105
- ALK (ALK receptor tyrosine kinase): ExTRI; PMID 17690253, 21326808
- BCL2 (BCL2 apoptosis regulator): ExTRI; PMID 7936645
- GCM1 (GCM transcription factor 1): ExTRI; PMID 19289495
- BAX (BCL2 associated X, apoptosis regulator): ExTRI; PMID 7936645
- IL1B (interleukin 1 beta): TRRUST; PMID 11306276
- DMP1 (dentin matrix acidic phosphoprotein 1): ExTRI, GEREDB; PMID 15308641, 15601844
- DNAJB4 (DnaJ heat shock protein family (Hsp40) member B4): HTRI; PMID 17510411
- CHUK (component of inhibitor of nuclear factor kappa B kinase complex): ExTRI; PMID 23455325
- NGF (nerve growth factor): ExTRI; PMID 11905996
